S-adenosyl-L-methionine:10-hydroxydihydrosanguinarine 10-O-methyltransferase
KEGG reaction R04707

Equation:
S-Adenosyl-L-methionine + 10-Hydroxydihydrosanguinarine <=> S-Adenosyl-L-homocysteine + Dihydrochelirubine + H+

Compounds:
- S-Adenosyl-L-methionine (C00019, C15H22N6O5S)
- S-Adenosyl-L-homocysteine (C00021, C14H20N6O5S)
- H+ (C00080, H)
- Dihydrochelirubine (C05194, C21H17NO5)
- 10-Hydroxydihydrosanguinarine (C05247, C20H15NO5)

Substrate-product pairs:
- S-Adenosyl-L-methionine / S-Adenosyl-L-homocysteine (RC00003)
- Dihydrochelirubine / 10-Hydroxydihydrosanguinarine (RC00392)

Pathways:
- Isoquinoline alkaloid biosynthesis (map00950)
- Metabolic pathways (map01100)
- Biosynthesis of secondary metabolites (map01110)

Enzymes:
- 10-hydroxydihydrosanguinarine 10-O-methyltransferase (EC 2.1.1.119)

Cross-references:
- RHEA: 18544
